D-glycero-D-manno-heptose 7-phosphate biosynthesis in Shewanella baltica (strain OS195)

Class: Carbohydrate biosynthesis

Sub-pathway: D-glycero-alpha-D-manno-heptose 7-phosphate and D-glycero-beta-D-manno-heptose 7-phosphate from sedoheptulose 7-phosphate
Step 1 of 1: Phosphoheptose isomerase, gene gmhA (Sbal195_4189), UniProt A9L683, EC 5.3.1.28
  2 D-sedoheptulose 7-phosphate = D-glycero-alpha-D-manno-heptose 7-phosphate + D-glycero-beta-D-manno-heptose 7-phosphate [RHEA:27489]
  Cofactors: Zn(2+)
  Location: Cytoplasm
  Function: Catalyzes the isomerization of sedoheptulose 7-phosphate in D-glycero-D-manno-heptose 7-phosphate.
  Evidence for the pathway: by sequence model
